Autographiviridae DNA primase/helicase
KEGG ortholog K21502
Symbol: gp4
EC: 2.7.7.-, 5.6.2.3

[Pathways]
  Viral replication (map03240)

[Functional classification]
  KEGG Orthology (KO) > Brite Hierarchies > Viral protein families > Viral proteins
  Enzymes > 5. Isomerases > 5.6  Isomerases altering macromolecular conformation > 5.6.2  Enzymes altering nucleic acid conformation > 5.6.2.3  DNA 5'-3' helicase
  Viral proteins > dsDNA viruses (phages) > Escherichia phage

[Cross-references]
  GO: 0003896 0003678

[References]
  Kong D et al. Gene 4 helicase of bacteriophage T7 mediates strand transfer through pyrimidine dimers, mismatches, and nonhomologous regions. Proc Natl Acad Sci U S A 94:2987-92 (1997) PMID:9096333
